# Asfivirus cysteine protease S273R
KEGG ortholog K26423
Symbol: S273R
EC: 3.4.22.-
